Ligand: senktide
Type: peptide

Targets:
1. NK3 receptor (agonist, selective; pEC50 9.3; guinea pig; PMID 2431898)
2. NK3 receptor [TACR3] (agonist, full agonist, selective; pKi 7.1-8.6; human; PMID 8702757, 9190866, 11226387)
3. NK3 receptor [Tacr3] (agonist, full agonist; pKi 7.6-8.0; mouse; PMID 11226387)
4. NK3 receptor [Tacr3] (agonist, full agonist; pEC50 7.9-8.8; rat; PMID 2426259)
5. NK3 receptor [Tacr3] (agonist, full agonist; pKd 7.9-9.1; rat; PMID 2426259, 1312036)